Caption: We examined the deprotection of 61 as a means of confirming the structure assignment. Treatment of 61 with pyridine (2.5 equiv) and pyrdine·(HF)x (3 equiv) in CDCl3 for 30 min afforded a compound in 40% yield whose structure was eventually established as 65 by careful analysis of 1D and 2D NMR spectra (see ). MMX calculations with conformational searching were carried out on the analogue of 65 with TMS rather than TBS ethers using PCMODEL 9.3. The s-trans amide conformer is calculated to be 5.4 kcal/mol more stable than the s-cis amide conformer. The observed and (calculated) coupling constants between H3a and H4 [13.2 (12.1) Hz], H3b and H4 [4.4 (4.1) Hz] and H4 and H5 [10.0, (8.6)] correspond closely. A plausible pathway for the conversion of 61 to 65 involves the hydrolysis of the peroxy silyl ether and protonation of the enamine to give cation 63, which cyclizes to give dioxetane 64, which fragments to give hexahydro-2,7-azacinedione 65. A related oxidative cleavage of the ring fusion double bond of 1-acetyl-1,2,3,4,5,6,7,8-octahydro-6-methylquinoline with RuO4 afforded 1-acetyl(octahydro)-5-methyl-2,7-azacinedione.
Paper: Synthesis of (±)-7-Hydroxylycopodine. Hong-Yu Lin, et al. J Org Chem. ;77(17):7143-7156. PMC3393807, SF13
Pathway figure: We examined the deprotection of 61 as a means of confirming the structure assignment
